Organism: Mus musculus
Source: CORUM 5.0

Subunits:
1. Rab3a
2. Rapgef4
3. Rims2

Complex: Rab3a-Rims2-Rapgef4 complex